LIPH
Organism: Homo sapiens
Protein name: Lipase member H

Receptors in cell-cell communication lists:
1. LPAR1 (Lysophosphatidic acid receptor 1): listed by Baccin 2019 (via LIANA), CellTalkDB, Cellinker (via LIANA), EMBRACE (via LIANA), LIANA consensus, LRdb, NicheNet v1, NicheNet v2, OmniPath ligrecextra, Ramilowski 2015, Raredon 2019, connectomeDB2020, iTALK; secreted ligand; literature supported; Lysophosphatidic acid; PMID 9716487, 10908309, 12601009, 16051226
2. LPAR2 (Lysophosphatidic acid receptor 2): listed by Baccin 2019 (via LIANA), CellTalkDB, Cellinker (via LIANA), EMBRACE (via LIANA), HPMR (via LIANA), LIANA consensus, LRdb, NicheNet v1, NicheNet v2, OmniPath ligrecextra, Ramilowski 2015, connectomeDB2020, iTALK; secreted ligand; literature supported; stimulation; PMID 16192275, 9525886
3. LPAR4 (Lysophosphatidic acid receptor 4): listed by Baccin 2019 (via LIANA), CellTalkDB, Cellinker (via LIANA), EMBRACE (via LIANA), HPMR (via LIANA), LIANA consensus, LRdb, NicheNet v1, NicheNet v2, OmniPath ligrecextra, Ramilowski 2015, connectomeDB2020, iTALK; secreted ligand; literature supported; stimulation; PMID 12006486, 12724320
4. FLT4 (Vascular endothelial growth factor receptor 3): listed by NicheNet v1; predicted
5. LRP5 (Low-density lipoprotein receptor-related protein 5): listed by NicheNet v1; predicted